curcumin degradation

2 reactions in ModelSEED biochemistry, ordered through shared intermediates.

1. NADPH-dependent curcumin reductase (rxn26440): NADPH + H+ + Curcumin => NADP + dihydrocurcumin. dG'0 -15.5 +/- 0.4 kcal/mol (eQuilibrator)
2. NADPH-dependent dihydrocurcumin reductase (rxn26441): NADPH + H+ + dihydrocurcumin => NADP + tetrahydrocurcumin. dG'0 -15.5 +/- 0.4 kcal/mol (eQuilibrator)

Classes: Secondary Metabolite Degradation; Degradation/Utilization/Assimilation